A KEGG ortholog group

[Functional classification]
  KEGG Orthology (KO) > Brite Hierarchies > Protein families: genetic information processing > Chromosome and associated proteins
  Chromosome and associated proteins > Eukaryotic type > Centromeric chromatin formation proteins > Kinetochore proteins > Centromere proteins

The ortholog described above: centromere protein V
KEGG ortholog K27583
Symbol: CENPV

[Genes in model organisms]
  Homo sapiens (human): CENPV
  Mus musculus (house mouse): Cenpv
  Arabidopsis thaliana (thale cress): AT5G16940
  Rattus norvegicus (rat): Cenpv
  Danio rerio (zebrafish): cenpv
  Oryza sativa japonica (Japanese rice): 4346983

[References]
  Tadeu AM et al. CENP-V is required for centromere organization, chromosome alignment and cytokinesis. EMBO J 27:2510-22 (2008) doi:10.1038/emboj.2008.175
